Strategies for immunomodulation to mitigate periprosthetic osteolysis induced by wear particles
Inflammation and Bone Repair: From Particle Disease to Tissue Regeneration. Stuart B. Goodman, et al. Front Bioeng Biotechnol. 2019;7:230. PMC6761220, F3

Strategies for immunomodulation to mitigate periprosthetic osteolysis induced by wear particles. Wear particles and adherent pathogen-associated molecular patterns (PAMPs) and byproducts of cell death and tissue injury (damage-associated molecular patterns or DAMPS) can be recognized by Toll-like Receptors (TLRs) and other receptors on macrophages, which then activate downstream pathways including the key transcription factor Nuclear Factor-kappa B (NFκB). The induced pro-inflammatory responses driven by NFκB activation include the expression of inducible nitric oxide synthetase (iNOS) and cytokines/chemokines including Tumor Necrosis Factor alpha (TNFα), Interleukin 1 beta (IL-1b), Macrophage Chemotactic Protein 1 (MCP-1), Macrophage Inhibitory Protein 1 alpha (MIP-1α), and others. These events may lead to periprosthetic osteolysis due to reduced osteoblast and increased osteoclast activity. We have demonstrated that the particle-induced osteolysis can be mitigated by inhibiting (1) the TLR pathway; (2) NFκB activation; or (3) macrophage migration using a mutant MCP-1 called 7ND recombinant protein. Alternatively, pro-inflammatory macrophages (M1, Left) can be polarized by (4) Interleukin 4 (IL-4) treatment or (5) genetically modified or preconditioned mesenchymal stem cells (MSCs) (see for details) into an anti-inflammatory, pro-tissue repair macrophage (M2) phenotype (Right). M2 macrophages are identified by their expression of Arginase 1 (Arg1) and the surface markers CD206 and CD163. M2 macrophages produce Interleukin 10 (IL-10), IL-1 receptor antagonist (IL-1ra), and Transforming Growth Factor beta (TGFβ). Myeloid Differentiation primary response 88 (MyD88) is a universal adapter protein that is downstream of nearly all TLRs (except TLR3), and leads to activation of NFκB.

Text mining of the figure suggests these Homo sapiens genes: IL1B, ARG1, CD163, MYD88
